MNXR202887: reaction in the MetaNetX namespace

Reaction: NADH (MNXM10) + 3-oxodocosanoyl-CoA (MNXM1103369) + H(+) (MNXM1) = (3S)-hydroxydocosanoyl-CoA (MNXM172269) + NAD(+) (MNXM8)
Mass and charge balanced.

The same reaction in each source database:
- Rhea 78727: (3S)-hydroxydocosanoyl-CoA + NAD(+) = 3-oxodocosanoyl-CoA + NADH + H(+)
